C1c-C5a:*-*:C6a+N1b+O1a-C6a+N1b+O5a
KEGG reaction class RC00169 (atom-type changes at the reaction centre, the different atoms and the matched atoms)

## Substrate-product pairs
  (S)-Ureidoglycolate / Oxalureate

## Reactions
  (S)-Ureidoglycolate + NAD+ <=> Oxalureate + NADH + H+ (R02935)
  (S)-Ureidoglycolate + NADP+ <=> Oxalureate + NADPH + H+ (R02936)

## Pathways
  Purine metabolism (rn00230)
  Metabolic pathways (rn01100)
  Microbial metabolism in diverse environments (rn01120)

## Orthologs
  ureidoglycolate dehydrogenase (NAD+) [EC:1.1.1.350] (K00073)
